Aflatoxin B1 (part 2 of 2)
Rattus norvegicus, Comparative Toxicogenomics Database, MeSH D016604

- NFE2L2 gene mutant form results in increased susceptibility to Aflatoxin B1 (PMID 27071940)
- [sulforaphane co-treated with Aflatoxin B1] affects the expression of NFIA mRNA (PMID 25450479)
- [Aflatoxin B1 co-treated with Ethanol] results in increased expression of NFKB1 mRNA (PMID 32894639)
- [Resveratrol co-treated with Niacinamide] inhibits the reaction [[Aflatoxin B1 co-treated with Ethanol] results in increased expression of NFKB1 mRNA] (PMID 32894639)
- Resveratrol inhibits the reaction [[Aflatoxin B1 co-treated with Ethanol] results in increased expression of NFKB1 mRNA] (PMID 32894639)
- [sulforaphane co-treated with Aflatoxin B1] affects the expression of NMNAT3 mRNA (PMID 25450479)
- Aflatoxin B1 results in decreased expression of and results in decreased activity of NQO1 protein (PMID 25154877)
- Benzopyrans inhibits the reaction [Aflatoxin B1 results in decreased expression of and results in decreased activity of NQO1 protein] (PMID 25154877)
- [sulforaphane co-treated with Aflatoxin B1] affects the expression of NR5A2 mRNA (PMID 25450479)
- [sulforaphane co-treated with Aflatoxin B1] affects the expression of PCK1 mRNA (PMID 25450479)
- [sulforaphane co-treated with Aflatoxin B1] affects the expression of PDHB mRNA (PMID 25450479)
- [Aflatoxin B1 co-treated with Ethanol] results in increased expression of PFKFB3 mRNA (PMID 35608386)
- Sildenafil Citrate inhibits the reaction [[Ethanol co-treated with Aflatoxin B1] results in increased expression of PFKFB3 mRNA] (PMID 35608386)
- Tadalafil inhibits the reaction [[Ethanol co-treated with Aflatoxin B1] results in increased expression of PFKFB3 mRNA] (PMID 35608386)
- [sulforaphane co-treated with Aflatoxin B1] affects the expression of PKLR mRNA (PMID 25450479)
- [sulforaphane co-treated with Aflatoxin B1] affects the expression of PRKCI mRNA (PMID 25450479)
- [sulforaphane co-treated with Aflatoxin B1] affects the expression of RSRC1 mRNA (PMID 25450479)
- [Ethanol co-treated with Aflatoxin B1] results in increased expression of SIRT1 mRNA (PMID 32894639)
- [Ethanol co-treated with Aflatoxin B1] results in increased expression of SIRT1 protein (PMID 32894639)
- [Niacinamide co-treated with Resveratrol] promotes the reaction [[Ethanol co-treated with Aflatoxin B1] results in increased expression of SIRT1 mRNA] (PMID 32894639)
- [Resveratrol co-treated with Niacinamide] promotes the reaction [[Ethanol co-treated with Aflatoxin B1] results in increased expression of SIRT1 protein] (PMID 32894639)
- Resveratrol promotes the reaction [[Ethanol co-treated with Aflatoxin B1] results in increased expression of SIRT1 mRNA] (PMID 32894639)
- Resveratrol promotes the reaction [[Ethanol co-treated with Aflatoxin B1] results in increased expression of SIRT1 protein] (PMID 32894639)
- Sildenafil Citrate inhibits the reaction [Aflatoxin B1 results in increased expression of SLC2A1 mRNA] (PMID 35608386)
- Tadalafil inhibits the reaction [Aflatoxin B1 results in increased expression of SLC2A1 mRNA] (PMID 35608386)
- [sulforaphane co-treated with Aflatoxin B1] affects the expression of SREBF1 mRNA (PMID 25450479)
- [sulforaphane co-treated with Aflatoxin B1] affects the expression of TFRC mRNA (PMID 25450479)
- [Aflatoxin B1 co-treated with Ethanol] results in increased expression of TGFB1 mRNA (PMID 35608386)
- Sildenafil Citrate inhibits the reaction [[Aflatoxin B1 co-treated with Ethanol] results in increased expression of TGFB1 mRNA] (PMID 35608386)
- Tadalafil inhibits the reaction [[Aflatoxin B1 co-treated with Ethanol] results in increased expression of TGFB1 mRNA] (PMID 35608386)
- [sulforaphane co-treated with Aflatoxin B1] affects the expression of THRSP mRNA (PMID 25450479)
- [sulforaphane co-treated with Aflatoxin B1] affects the expression of TNFRSF12A mRNA (PMID 25450479)
- Acetylcysteine inhibits the reaction [Aflatoxin B1 promotes the reaction [fumonisin B1 results in increased expression of TP53 protein]] (PMID 28181396)
- Acetylcysteine inhibits the reaction [Aflatoxin B1 results in increased expression of TP53 protein] (PMID 28181396)
- Acetylcysteine inhibits the reaction [fumonisin B1 promotes the reaction [Aflatoxin B1 results in increased expression of TP53 protein]] (PMID 28181396)
- Aflatoxin B1 promotes the reaction [fumonisin B1 results in increased expression of TP53 protein] (PMID 28181396)
- fumonisin B1 promotes the reaction [Aflatoxin B1 results in increased expression of TP53 protein] (PMID 28181396)
- [sulforaphane co-treated with Aflatoxin B1] affects the expression of TRIP13 mRNA (PMID 25450479)
- Curcumin promotes the reaction [Aflatoxin B1 results in increased activity of UGT1A1 protein] (PMID 20015472)
- Sildenafil Citrate inhibits the reaction [Aflatoxin B1 results in increased expression of VEGFA mRNA] (PMID 35608386)
- Tadalafil inhibits the reaction [Aflatoxin B1 results in increased expression of VEGFA mRNA] (PMID 35608386)

Effects on cell and tissue processes:
- [NFE2L2 gene mutant form results in decreased aflatoxin catabolic process] which results in increased susceptibility to Aflatoxin B1, in Liver (PMID 27071940)
- Aflatoxin B1 affects aflatoxin metabolic process, in Serum (PMID 34015426)
- Aflatoxin B1 affects aflatoxin metabolic process, in Urine (PMID 34015426)
- [Aflatoxin B1 affects aflatoxin metabolic process] which results in increased abundance of aflatoxin B1-lysine adduct, in Serum (PMID 34015426)
- [Aflatoxin B1 affects aflatoxin metabolic process] which results in increased abundance of aflatoxin-B1-N7-guanine, in Urine (PMID 34015426)
- [Aflatoxin B1 affects aflatoxin metabolic process] which results in increased abundance of Aflatoxin M1, in Urine (PMID 34015426)
- Aflatoxin B1 results in increased alkaline phosphatase activity, in Plasma (PMID 34506763)
- Aflatoxin B1 results in increased alkaline phosphatase activity, in Serum (PMID 35608386)
- caryophyllene inhibits the reaction [Aflatoxin B1 results in increased alkaline phosphatase activity], in Plasma (PMID 34506763)
- Sildenafil Citrate inhibits the reaction [Aflatoxin B1 results in increased alkaline phosphatase activity], in Serum (PMID 35608386)
- Tadalafil inhibits the reaction [Aflatoxin B1 results in increased alkaline phosphatase activity], in Serum (PMID 35608386)
- Aflatoxin B1 affects androgen biosynthetic process, in Leydig Cells, Cells, Cultured (PMID 24373827)
- Acetylcysteine inhibits the reaction [[Aflatoxin B1 co-treated with fumonisin B1] results in increased apoptotic process], in Liver, Cell Line, Transformed (PMID 28181396)
- [Aflatoxin B1 co-treated with fumonisin B1] results in increased apoptotic process, in Liver, Cell Line, Transformed (PMID 28181396)
- Aflatoxin B1 results in increased apoptotic process, in Liver (PMID 28442411)
- Aflatoxin B1 results in increased cell death, in Liver, Hepatocytes (PMID 25660481)
- Aflatoxin B1 results in increased cell population proliferation, in Liver (PMID 21361338)
- Aflatoxin B1 results in increased cell population proliferation, in Bile Ducts (PMID 23423819)
- TBE 31 inhibits the reaction [Aflatoxin B1 results in increased cell population proliferation], in Liver (PMID 21361338)
- Aflatoxin B1 results in increased cellular lipid metabolic process, in Liver (PMID 25154877)
- Benzopyrans inhibits the reaction [Aflatoxin B1 results in increased cellular lipid metabolic process], in Liver (PMID 25154877)
- [[2-hydroxy-4-methylselenobutanoic acid results in increased abundance of Selenium] which co-treated with Aflatoxin B1] results in decreased cellular metabolic process, in Myocytes, Cardiac, Cell Line (PMID 34116104)
- Aflatoxin B1 results in decreased cellular metabolic process, in Myocytes, Cardiac, Cell Line (PMID 34116104)
- Acetylcysteine inhibits the reaction [Aflatoxin B1 results in increased cellular response to DNA damage stimulus], in Liver, Cell Line, Transformed (PMID 28181396)
- Acetylcysteine inhibits the reaction [fumonisin B1 promotes the reaction [Aflatoxin B1 results in increased cellular response to DNA damage stimulus]], in Liver, Cell Line, Transformed (PMID 28181396)
- Aflatoxin B1 results in increased cellular response to DNA damage stimulus, in Liver (PMID 25154877, 27288928, 28442411)
- Aflatoxin B1 results in increased cellular response to DNA damage stimulus, in Bone Marrow (PMID 27288928, 32418920)
- Aflatoxin B1 results in increased cellular response to DNA damage stimulus, in Spleen (PMID 27288928)
- Aflatoxin B1 results in increased cellular response to DNA damage stimulus, in Liver, Cell Line, Transformed (PMID 28181396)
- Benzopyrans inhibits the reaction [Aflatoxin B1 results in increased cellular response to DNA damage stimulus], in Liver (PMID 25154877)
- [Curcumin analog co-treated with Hydrogels] inhibits the reaction [Aflatoxin B1 results in increased cellular response to DNA damage stimulus], in Liver (PMID 27288928)
- [Curcumin analog co-treated with Hydrogels] inhibits the reaction [Aflatoxin B1 results in increased cellular response to DNA damage stimulus], in Bone Marrow (PMID 27288928)
- [Curcumin analog co-treated with Hydrogels] inhibits the reaction [Aflatoxin B1 results in increased cellular response to DNA damage stimulus], in Spleen (PMID 27288928)
- fumonisin B1 promotes the reaction [Aflatoxin B1 results in increased cellular response to DNA damage stimulus], in Liver, Cell Line, Transformed (PMID 28181396)
- Aflatoxin B1 results in increased cellular response to mycotoxin, in Liver (PMID 23385219)
- Aflatoxin B1 results in increased cholesterol biosynthetic process, in Serum (PMID 28442411)
- Aflatoxin B1 affects cholesterol metabolic process, in Serum (PMID 32418920)
- [Aflatoxin B1 affects cholesterol metabolic process] which results in increased abundance of Cholesterol, in Serum (PMID 32418920)
- Aflatoxin B1 affects creatinine metabolic process (PMID 27288928)
- Aflatoxin B1 affects creatinine metabolic process, in Body Regions (PMID 32418920)
- [Aflatoxin B1 affects creatinine metabolic process] which results in increased abundance of Creatinine, in Body Regions (PMID 32418920)
- [Curcumin analog co-treated with Hydrogels] inhibits the reaction [Aflatoxin B1 affects creatinine metabolic process] (PMID 27288928)
- [2-hydroxy-4-methylselenobutanoic acid results in increased abundance of Selenium] inhibits the reaction [Aflatoxin B1 results in increased ferroptosis], in Myocytes, Cardiac, Cell Line (PMID 34116104)
- Aflatoxin B1 results in increased ferroptosis, in Myocytes, Cardiac, Cell Line (PMID 34116104)
- [Aflatoxin B1 results in increased ferroptosis] which results in decreased mitochondrion organization, in Myocytes, Cardiac, Cell Line, Mitochondria (PMID 34116104)
- Aflatoxin B1 affects glucose metabolic process, in Blood (PMID 35608386)
- [Aflatoxin B1 affects glucose metabolic process] which results in decreased abundance of Glucose, in Blood (PMID 35608386)
- Sildenafil Citrate inhibits the reaction [[Aflatoxin B1 affects glucose metabolic process] which results in decreased abundance of Glucose], in Blood (PMID 35608386)
- Tadalafil inhibits the reaction [[Aflatoxin B1 affects glucose metabolic process] which results in decreased abundance of Glucose], in Blood (PMID 35608386)
- Aflatoxin B1 results in decreased glutathione biosynthetic process, in Liver (PMID 25154877)
- Benzopyrans inhibits the reaction [Aflatoxin B1 results in decreased glutathione biosynthetic process], in Liver (PMID 25154877)
- [Aflatoxin B1 co-treated with Ethanol] affects glutathione metabolic process, in Liver (PMID 32894639)
- [[Aflatoxin B1 co-treated with Ethanol] affects glutathione metabolic process] which results in decreased abundance of Glutathione, in Liver (PMID 32894639)
- [Niacinamide co-treated with Resveratrol] inhibits the reaction [[[Aflatoxin B1 co-treated with Ethanol] affects glutathione metabolic process] which results in decreased abundance of Glutathione], in Liver (PMID 32894639)
- Resveratrol inhibits the reaction [[[Aflatoxin B1 co-treated with Ethanol] affects glutathione metabolic process] which results in decreased abundance of Glutathione], in Liver (PMID 32894639)
- Aflatoxin B1 results in decreased glutathione peroxidase activity, in Liver (PMID 28442411)
- [Ethanol co-treated with Aflatoxin B1] results in decreased glutathione peroxidase activity, in Liver (PMID 32894639)
- [Niacinamide co-treated with Resveratrol] inhibits the reaction [[Ethanol co-treated with Aflatoxin B1] results in decreased glutathione peroxidase activity], in Liver (PMID 32894639)
- Resveratrol inhibits the reaction [[Ethanol co-treated with Aflatoxin B1] results in decreased glutathione peroxidase activity], in Liver (PMID 32894639)
- [Aflatoxin B1 co-treated with Ethanol] results in decreased glutathione transferase activity, in Liver (PMID 32894639)
- Aflatoxin B1 results in increased glutathione transferase activity, in Liver (PMID 34506763)
- caryophyllene inhibits the reaction [Aflatoxin B1 results in increased glutathione transferase activity], in Liver (PMID 34506763)
- [Niacinamide co-treated with Resveratrol] inhibits the reaction [[Aflatoxin B1 co-treated with Ethanol] results in decreased glutathione transferase activity], in Liver (PMID 32894639)
- Resveratrol inhibits the reaction [[Aflatoxin B1 co-treated with Ethanol] results in decreased glutathione transferase activity], in Liver (PMID 32894639)
- [sulforaphane results in increased glutathione transferase activity] inhibits the reaction [Aflatoxin B1 results in increased abundance of aflatoxin-B1-N7-guanine], in Liver (PMID 25450479)
- Aflatoxin B1 affects host-mediated regulation of intestinal microbiota composition, in Intestines (PMID 34358323)
- [Aflatoxin B1 co-treated with Ethanol] results in increased lactate dehydrogenase activity, in Liver (PMID 35608386)
- Sildenafil Citrate inhibits the reaction [[Aflatoxin B1 co-treated with Ethanol] results in increased lactate dehydrogenase activity], in Liver (PMID 35608386)
- Tadalafil inhibits the reaction [[Aflatoxin B1 co-treated with Ethanol] results in increased lactate dehydrogenase activity], in Liver (PMID 35608386)
- [Aflatoxin B1 co-treated with Ethanol] affects lactate metabolic process, in Liver (PMID 35608386)
- [[Aflatoxin B1 co-treated with Ethanol] affects lactate metabolic process] which results in increased abundance of Lactic Acid, in Liver (PMID 35608386)
- Sildenafil Citrate inhibits the reaction [[[Aflatoxin B1 co-treated with Ethanol] affects lactate metabolic process] which results in increased abundance of Lactic Acid], in Liver (PMID 35608386)
- Tadalafil inhibits the reaction [[[Aflatoxin B1 co-treated with Ethanol] affects lactate metabolic process] which results in increased abundance of Lactic Acid], in Liver (PMID 35608386)
- Aflatoxin B1 affects L-ascorbic acid metabolic process, in Liver (PMID 34506763)
- [Aflatoxin B1 affects L-ascorbic acid metabolic process] which results in decreased abundance of Ascorbic Acid, in Liver (PMID 34506763)
- caryophyllene inhibits the reaction [[Aflatoxin B1 affects L-ascorbic acid metabolic process] which results in decreased abundance of Ascorbic Acid], in Liver (PMID 34506763)
- Aflatoxin B1 results in increased L-aspartate:2-oxoglutarate aminotransferase activity, in Liver (PMID 34015426)
- Aflatoxin B1 affects lipid catabolic process, in Liver (PMID 32418920)
- Aflatoxin B1 affects lipid catabolic process, in Kidney (PMID 32418920)
- [Aflatoxin B1 affects lipid catabolic process] which results in increased abundance of Malondialdehyde, in Liver (PMID 32418920)
- [Aflatoxin B1 affects lipid catabolic process] which results in increased abundance of Malondialdehyde, in Kidney (PMID 32418920)
- [Aflatoxin B1 co-treated with Ethanol] affects lipid catabolic process, in Liver (PMID 32894639)
- [[Aflatoxin B1 co-treated with Ethanol] affects lipid catabolic process] which results in increased abundance of Malondialdehyde, in Liver (PMID 32894639)
- Aflatoxin B1 promotes the reaction [fumonisin B1 results in increased lipid catabolic process], in Liver, Cell Line, Transformed (PMID 28181396)
- Aflatoxin B1 results in increased lipid catabolic process, in Liver (PMID 28442411)
- Aflatoxin B1 results in increased lipid catabolic process, in Liver, Cell Line, Transformed (PMID 28181396)
- fumonisin B1 promotes the reaction [Aflatoxin B1 results in increased lipid catabolic process], in Liver, Cell Line, Transformed (PMID 28181396)
- Resveratrol inhibits the reaction [[[Aflatoxin B1 co-treated with Ethanol] affects lipid catabolic process] which results in increased abundance of Malondialdehyde], in Liver (PMID 32894639)
- Aflatoxin B1 results in decreased long-chain fatty acid metabolic process, in Intestines (PMID 29897551)
- [Aflatoxin B1 results in increased negative regulation of bile acid biosynthetic process] which results in decreased abundance of 20,22-dihydroxycholesterol, in Intestines, Feces (PMID 34358323)
- [Aflatoxin B1 results in increased negative regulation of bile acid biosynthetic process] which results in decreased abundance of 22-hydroxycholesterol, in Intestines, Feces (PMID 34358323)
- [Aflatoxin B1 results in increased negative regulation of bile acid biosynthetic process] which results in decreased abundance of Chenodeoxycholic Acid, in Intestines, Feces (PMID 34358323)
- [Aflatoxin B1 results in increased negative regulation of bile acid biosynthetic process] which results in decreased abundance of Cholesterol Esters, in Intestines, Feces (PMID 34358323)
- [Aflatoxin B1 results in increased negative regulation of bile acid biosynthetic process] which results in decreased abundance of lathosterol, in Intestines, Feces (PMID 34358323)
- Aflatoxin B1 affects negative regulation of JNK cascade, in Leydig Cells, Cells, Cultured (PMID 24373827)
- Acetylcysteine inhibits the reaction [[Aflatoxin B1 co-treated with fumonisin B1] results in increased negative regulation of mitotic cell cycle], in Liver, Cell Line, Transformed (PMID 28181396)
- Acetylcysteine inhibits the reaction [Aflatoxin B1 results in increased negative regulation of mitotic cell cycle], in Liver, Cell Line, Transformed (PMID 28181396)
- [Aflatoxin B1 co-treated with fumonisin B1] results in increased negative regulation of mitotic cell cycle, in Liver, Cell Line, Transformed (PMID 28181396)
- Aflatoxin B1 results in increased negative regulation of mitotic cell cycle, in Liver, Cell Line, Transformed (PMID 28181396)
- Aflatoxin B1 affects negative regulation of testosterone secretion, in Leydig Cells, Cells, Cultured (PMID 24373827)
- U 0126 inhibits the reaction [Aflatoxin B1 affects negative regulation of testosterone secretion], in Leydig Cells, Cells, Cultured (PMID 24373827)
- Aflatoxin B1 results in increased nitric oxide biosynthetic process, in Liver (PMID 28442411)
- Aflatoxin B1 affects positive regulation of cellular response to oxidative stress, in Liver (PMID 23385219)
- Aflatoxin B1 affects positive regulation of ERK1 and ERK2 cascade, in Leydig Cells, Cells, Cultured (PMID 24373827)
- Aflatoxin B1 affects positive regulation of gluconeogenesis, in Liver (PMID 23385219)
- Aflatoxin B1 affects positive regulation of inflammatory response, in Liver (PMID 23385219)
- Aflatoxin B1 affects positive regulation of signal transduction by p53 class mediator, in Liver (PMID 23385219)
- Aflatoxin B1 results in increased protein-glutamine gamma-glutamyltransferase activity, in Plasma (PMID 34506763)
- caryophyllene inhibits the reaction [Aflatoxin B1 results in increased protein-glutamine gamma-glutamyltransferase activity], in Plasma (PMID 34506763)
- [Aflatoxin B1 co-treated with fumonisin B1] results in increased protein oxidation, in Liver, Cell Line, Transformed (PMID 28181396)
- Aflatoxin B1 results in increased reactive nitrogen species metabolic process, in Liver, Cell Line, Transformed (PMID 28181396)
- [fumonisin B1 co-treated with Aflatoxin B1] results in increased reactive nitrogen species metabolic process, in Liver, Cell Line, Transformed (PMID 28181396)
- Aflatoxin B1 promotes the reaction [fumonisin B1 results in increased reactive oxygen species biosynthetic process], in Liver, Cell Line, Transformed (PMID 28181396)
- Aflatoxin B1 results in increased reactive oxygen species biosynthetic process, in Liver, Cell Line, Transformed (PMID 28181396)
- Ciprofloxacin inhibits the reaction [Aflatoxin B1 promotes the reaction [fumonisin B1 results in increased reactive oxygen species biosynthetic process]], in Liver, Cell Line, Transformed (PMID 28181396)
- Ciprofloxacin inhibits the reaction [Aflatoxin B1 results in increased reactive oxygen species biosynthetic process], in Liver, Cell Line, Transformed (PMID 28181396)
- Ciprofloxacin inhibits the reaction [fumonisin B1 promotes the reaction [Aflatoxin B1 results in increased reactive oxygen species biosynthetic process]], in Liver, Cell Line, Transformed (PMID 28181396)
- Dexamethasone inhibits the reaction [Aflatoxin B1 promotes the reaction [fumonisin B1 results in increased reactive oxygen species biosynthetic process]], in Liver, Cell Line, Transformed (PMID 28181396)
- Dexamethasone inhibits the reaction [Aflatoxin B1 results in increased reactive oxygen species biosynthetic process], in Liver, Cell Line, Transformed (PMID 28181396)
- Dexamethasone inhibits the reaction [fumonisin B1 promotes the reaction [Aflatoxin B1 results in increased reactive oxygen species biosynthetic process]], in Liver, Cell Line, Transformed (PMID 28181396)
- fumonisin B1 promotes the reaction [Aflatoxin B1 results in increased reactive oxygen species biosynthetic process], in Liver, Cell Line, Transformed (PMID 28181396)
- Aflatoxin B1 affects regulation of bile acid metabolic process, in Intestines (PMID 29897551)
- Aflatoxin B1 affects regulation of lipid metabolic process, in Liver (PMID 23385219)
- [Aflatoxin B1 results in increased regulation of lipid metabolic process] which results in increased abundance of Diglycerides, in Intestines, Feces (PMID 34358323)
- [Aflatoxin B1 results in increased regulation of lipid metabolic process] which results in increased abundance of phosphatidylethanolamine, in Intestines, Feces (PMID 34358323)
- Acetylcysteine inhibits the reaction [[Aflatoxin B1 co-treated with fumonisin B1] affects regulation of mitochondrial membrane potential], in Liver, Cell Line, Transformed (PMID 28181396)
- [Aflatoxin B1 co-treated with fumonisin B1] affects regulation of mitochondrial membrane potential, in Liver, Cell Line, Transformed (PMID 28181396)
- Aflatoxin B1 affects regulation of p38MAPK cascade, in Leydig Cells, Cells, Cultured (PMID 24373827)
- Aflatoxin B1 affects short-chain fatty acid metabolic process, in Intestines, Feces (PMID 34358323)
- Aflatoxin B1 results in decreased short-chain fatty acid metabolic process, in Intestines (PMID 29897551)
- [fumonisin B1 co-treated with Aflatoxin B1] results in increased superoxide anion generation, in Liver, Cell Line, Transformed (PMID 28181396)
- Aflatoxin B1 results in decreased superoxide dismutase activity, in Liver (PMID 25154877, 28442411)
- Benzopyrans inhibits the reaction [Aflatoxin B1 results in decreased superoxide dismutase activity], in Liver (PMID 25154877)
- Aflatoxin B1 results in increased triglyceride biosynthetic process, in Serum (PMID 28442411)
- Aflatoxin B1 affects triglyceride metabolic process, in Serum (PMID 32418920)
- [Aflatoxin B1 affects triglyceride metabolic process] which results in increased abundance of Triglycerides, in Serum (PMID 32418920)
- Aflatoxin B1 affects urate biosynthetic process, in Body Regions (PMID 32418920)
- [Aflatoxin B1 affects urate biosynthetic process] which results in increased abundance of Uric Acid, in Body Regions (PMID 32418920)
- Aflatoxin B1 results in increased urate biosynthetic process (PMID 27288928)
- [Curcumin analog co-treated with Hydrogels] inhibits the reaction [Aflatoxin B1 results in increased urate biosynthetic process] (PMID 27288928)
- Aflatoxin B1 affects urate metabolic process (PMID 27288928)
- [Curcumin analog co-treated with Hydrogels] inhibits the reaction [Aflatoxin B1 affects urate metabolic process] (PMID 27288928)
- Aflatoxin B1 affects urea metabolic process, in Body Regions (PMID 32418920)
- Aflatoxin B1 affects urea metabolic process, in Serum (PMID 35608386)
- [Aflatoxin B1 affects urea metabolic process] which results in increased abundance of Urea, in Body Regions (PMID 32418920)
- [Aflatoxin B1 affects urea metabolic process] which results in increased abundance of Urea, in Serum (PMID 35608386)
- Sildenafil Citrate inhibits the reaction [[Aflatoxin B1 affects urea metabolic process] which results in increased abundance of Urea], in Serum (PMID 35608386)
- Tadalafil inhibits the reaction [[Aflatoxin B1 affects urea metabolic process] which results in increased abundance of Urea], in Serum (PMID 35608386)
